Biotin biosynthesis in Frankia alni (strain DSM 45986 / CECT 9034 / ACN14a)

Class: Cofactor biosynthesis

Sub-pathway: biotin from 7,8-diaminononanoate
Step 2 of 2: Biotin synthase, gene bioB (FRAAL6003), UniProt Q0RD46, EC 2.8.1.6
  (4R,5S)-dethiobiotin + (sulfur carrier)-SH + 2 reduced [2Fe-2S]-[ferredoxin] + 2 S-adenosyl-L-methionine = (sulfur carrier)-H + biotin + 2 5'-deoxyadenosine + 2 L-methionine + 2 oxidized [2Fe-2S]-[ferredoxin] [RHEA:22060]
  Cofactors: [4Fe-4S] cluster, [2Fe-2S] cluster
  Function: Catalyzes the conversion of dethiobiotin (DTB) to biotin by the insertion of a sulfur atom into dethiobiotin via a radical-based mechanism.
  Evidence for the pathway: by sequence model
